# HTH-type transcriptional regulator, cell division transcriptional repressor
KEGG ortholog K22300
Symbol: dicA

Functional classification
* KEGG Orthology (KO) > Brite Hierarchies > Protein families: genetic information processing > Transcription factors
* Transcription factors > Prokaryotic type > Helix-turn-helix > Other families

Genes in model organisms
* Escherichia coli K-12 MG1655: dicA

Cross-references
* COG: COG1396

References
* Bejar S et al. Control of cell division in Escherichia coli. DNA sequence of dicA and of a second gene complementing mutation dicA1, dicC. Nucleic Acids Res 14:6821-33 (1986) PMID:3532030
* Bejar S et al. Cell division inhibition gene dicB is regulated by a locus similar to lambdoid bacteriophage immunity loci. Mol Gen Genet 212:11-9 (1988) PMID:2836697
